Reaction: sucrose + D-Galactose = raffinose + H2O
Mass and charge balanced.
Compounds:
- sucrose (MNXM1104180; chebi:17992), C12H22O11, charge 0, SMILES OC[C@H]1O[C@@](CO)(O[C@H]2O[C@H](CO)[C@@H](O)[C@H](O)[C@H]2O)[C@@H](O)[C@@H]1O
- D-Galactose (MNXM1364488; biggM:gal), C6H12O6, charge 0, SMILES OC[C@H]1O[C@H](O)[C@H](O)[C@@H](O)[C@H]1O
- raffinose (MNXM1108339; chebi:16634), C18H32O16, charge 0, SMILES OC[C@H]1O[C@H](OC[C@H]2O[C@H](O[C@]3(CO)O[C@H](CO)[C@@H](O)[C@@H]3O)[C@H](O)[C@@H](O)[C@@H]2O)[C@H](O)[C@@H](O)[C@H]1O
- H2O (WATER; mnx:WATER), H2O, charge 0, SMILES [H]O[H]

The same reaction in each source database:
- BiGG: D-Galactose + Sucrose C12H22O11 = H2O H2O + Raffinose C18H32O16

Names: Raffinose galactohydrolase; alpha-galactosidase
EC numbers: 3.2.1; 3.2.1.22 (alpha-galactosidase)
Source identifiers: BiGG RAFGH, BiGG RGH
MetaNetX MNXR197752
